Gpr137b-ps, Hspa8, G3bp2 mouse PMID:37767704
Organism: Mus musculus
Type: Gene Ontology causal activity model
Gene products: G3bp2, Gpr137b-ps, Hspa8

Activities in causal order:
1. activity of Gpr137b-ps [mutant phenotype: PMID 37767704]
   is causally upstream of or within step 2 (response to amino acid starvation) [mutant phenotype: PMID 37767704]

2. response to amino acid starvation
   occurs in: macrophage [PMID 37767704]

3. activity of Gpr137b-ps [mutant phenotype: PMID 37767704]
   is causally upstream of or within step 4 (autophagy) [mutant phenotype: PMID 37767704]

4. autophagy
   occurs in: macrophage [PMID 37767704]

5. activity of Gpr137b-ps [mutant phenotype: PMID 37767704]
   is causally upstream of or within step 6 (TORC1 signaling) [mutant phenotype: PMID 37767704]

6. TORC1 signaling
   occurs in: macrophage [PMID 37767704]

7. activity of Gpr137b-ps [mutant phenotype: PMID 37767704]
   is causally upstream of or within step 8 (response to amino acid) [mutant phenotype: PMID 37767704]

8. response to amino acid
   occurs in: macrophage [PMID 37767704]

9. activity of Hspa8 [direct assay: PMID 37767704]
   is causally upstream of or within autophagy [direct assay: PMID 37767704]

10. lncRNA binding, enabled by Hspa8 [direct assay: PMID 37767704]
   input: Gpr137b-ps [PMID 37767704]

11. protein binding, enabled by Gpr137b-ps [physical interaction: PMID 37767704]

12. protein binding, enabled by Hspa8 [physical interaction: PMID 37767704]

13. protein binding, enabled by G3bp2 [physical interaction: PMID 37767704]